albendazole monooxygenase (sufoxide-forming)
Rhea reaction RHEA:55924

Enzyme classification: EC 1.14.14.73, albendazole monooxygenase (sufoxide-forming)
Equation: albendazole + reduced [NADPH--hemoprotein reductase] + O2 = albendazole S-oxide + oxidized [NADPH--hemoprotein reductase] + H2O + H(+)
Left side:
- albendazole: CHEBI:16664; formula C12H15N3O2S, charge 0; SMILES CCCSc1ccc2[nH]c(NC(=O)OC)nc2c1
- reduced [NADPH--hemoprotein reductase]: GENERIC:11964; reactive part FMNH2 (CHEBI:57618)
- O2 [dioxygen]: CHEBI:15379; formula O2, charge 0; SMILES O=O
Right side:
- albendazole S-oxide: CHEBI:16959; formula C12H15N3O3S, charge 0; SMILES CCCS(=O)c1ccc2[nH]c(NC(=O)OC)nc2c1
- oxidized [NADPH--hemoprotein reductase]: GENERIC:11965; reactive part FMN (CHEBI:58210)
- H2O [water]: CHEBI:15377; formula H2O, charge 0; SMILES O
- H(+) [hydron]: CHEBI:15378; formula H, charge 1; SMILES [H+]
Reaction SMILES (left to right): CCCSC1=CC2=C(C=C1)N/C(NC(=O)OC)=N\2.CC1=C(C)C=C2C(=C1)NC1=C(NC(=O)NC1=O)N2C[C@H](O)[C@H](O)[C@H](O)COP(=O)([O-])[O-].O=O>>CCCS(=O)C1=CC2=C(C=C1)N/C(NC(=O)OC)=N\2.CC1=C(C)C=C2C(=C1)/N=C1/C(=O)[N-]C(=O)N=C1N2C[C@H](O)[C@H](O)[C@H](O)COP(=O)([O-])[O-].[H]O[H].[H+]
Status: approved, chemically balanced.
Cross-references: MetaCyc RXN-19041; KEGG R12068

Enzymes curated in Swiss-Prot (2 proteins, 1 organisms):
- Homo sapiens (Human): CYP3A4, Cytochrome P450 3A4 (P08684; experimental; PMID:10759686); CYP2J2, Cytochrome P450 2J2 (P51589; physiological direction left-to-right; experimental; PMID:19923256)

Literature: PMID:7736906, PMID:19923256, PMID:11159812, PMID:10759686, PMID:23959307, PMID:11137466
